Reaction class: C1b-C1x:N4y+*-*+S2x:C1b-C1x; C6a-C5a:O6a+*-*+N1b:C1c+O6a-C1c+O5a; N1b-N1b:C5a+*-*+C5a:C1c-C1c; S2a-S2x:*-C1x:C1b+C1b-C1b+C1x
KEGG reaction class RC02945 (atom-type changes at the reaction centre, the different atoms and the matched atoms)

## Substrate-product pairs
* Glutathione episulfonium ion / S-[2-(N7-Guanyl)ethyl]-N-acetyl-L-cysteine

## Reactions
* Glutathione episulfonium ion <=> S-[2-(N7-Guanyl)ethyl]-N-acetyl-L-cysteine (R07119)

## Pathways
* Metabolism of xenobiotics by cytochrome P450 (rn00980)
